RHEA:54152: a uridine in rRNA + S-adenosyl-L-methionine = a 2'-O-methyluridine in rRNA + S-adenosyl-L-homocysteine + H(+)

Left side:
- a uridine in rRNA: GENERIC:13814; reactive part UMP residue (CHEBI:65315)
- S-adenosyl-L-methionine [S-adenosyl-L-methionine zwitterion]: CHEBI:59789; formula C15H23N6O5S, charge 1; SMILES C[S+](CC[C@H]([NH3+])C(=O)[O-])C[C@H]1O[C@@H](n2cnc3c(N)ncnc32)[C@H](O)[C@@H]1O
Right side:
- a 2'-O-methyluridine in rRNA: GENERIC:13812; reactive part 2'-O-methyluridine 5'-phosphate residue (CHEBI:74478)
- S-adenosyl-L-homocysteine [S-adenosyl-L-homocysteine zwitterion]: CHEBI:57856; formula C14H20N6O5S, charge 0; SMILES Nc1ncnc2c1ncn2[C@@H]1O[C@H](CSCC[C@H]([NH3+])C(=O)[O-])[C@@H](O)[C@H]1O
- H(+) [hydron]: CHEBI:15378; formula H, charge 1; SMILES [H+]
Reaction SMILES (left to right): *O[C@H]1[C@@H](O)[C@H](N2C=CC(=O)NC2=O)O[C@@H]1COP(*)(=O)[O-].C[S+](CC[C@H]([NH3+])C(=O)[O-])C[C@H]1O[C@@H](N2C=NC3=C2N=CN=C3N)[C@H](O)[C@@H]1O>>*O[C@H]1[C@@H](OC)[C@H](N2C=CC(=O)NC2=O)O[C@@H]1COP(*)(=O)[O-].NC1=NC=NC2=C1N=CN2[C@@H]1O[C@H](CSCC[C@H]([NH3+])C(=O)[O-])[C@@H](O)[C@H]1O.[H+]
Status: approved, chemically balanced.
Gene Ontology function: GO:0008650 rRNA (uridine-2'-O-ribose)-methyltransferase activity
Specific form of: a ribonucleotide in rRNA + S-adenosyl-L-methionine = a 2'-O-methylribonucleotide in rRNA + S-adenosyl-L-homocysteine + H(+) (RHEA:48628)
General form of 4 reaction(s):
- uridine(2552) in 23S rRNA + S-adenosyl-L-methionine = 2'-O-methyluridine(2552) in 23S rRNA + S-adenosyl-L-homocysteine + H(+) (RHEA:42720)
- uridine(2479) in 23S rRNA + S-adenosyl-L-methionine = 2'-O-methyluridine(2479) in 23S rRNA + S-adenosyl-L-homocysteine + H(+) (RHEA:43092)
- a uridine in 21S rRNA + S-adenosyl-L-methionine = a 2'-O-methyluridine in 21S rRNA + S-adenosyl-L-homocysteine + H(+) (RHEA:47760)
- uridine(1369) in 16S rRNA + S-adenosyl-L-methionine = 2'-O-methyluridine(1369) in 16S rRNA + S-adenosyl-L-homocysteine + H(+) (RHEA:47764)

Enzymes curated in Swiss-Prot (10 proteins, 7 organisms):
- Caenorhabditis elegans: F45G2.9, rRNA methyltransferase 2, mitochondrial (O62251; by similarity)
- Danio rerio (Zebrafish) (Brachydanio rerio): rnmtl1b, rRNA methyltransferase 3B, mitochondrial (A1L2E4; by similarity); mrm3a, rRNA methyltransferase 3A, mitochondrial (Q566V3; by similarity)
- Dictyostelium discoideum (Social amoeba): mrm1, rRNA methyltransferase 1, mitochondrial (Q76NT0; by similarity); fsjB, rRNA methyltransferase 2, mitochondrial (Q86AH1; by similarity)
- Drosophila melanogaster (Fruit fly): Mrm2, rRNA methyltransferase 2, mitochondrial (Q9VDT6; by similarity); CG14100, rRNA methyltransferase 3, mitochondrial (Q9VW14; by similarity)
- Schizosaccharomyces pombe (strain 972 / ATCC 24843) (Fission yeast): SPAPB17E12.10c, Putative ribosomal RNA methyltransferase PB17E12.10c (Q8TFH4)
- Xenopus laevis (African clawed frog): mrm3, rRNA methyltransferase 3, mitochondrial (Q6GPJ4; by similarity)
- Xenopus tropicalis (Western clawed frog) (Silurana tropicalis): mrm3, rRNA methyltransferase 3, mitochondrial (A4QNL8; by similarity)
